Ortholog: ubiquitin-conjugating enzyme E2 W
KEGG ortholog K10688
Symbol: UBE2W, UBC16
EC: 2.3.2.23, 2.3.2.25

Pathways
Ubiquitin mediated proteolysis (map04120)

Functional classification
KEGG Orthology (KO) > Brite Hierarchies > Protein families: genetic information processing > Ubiquitin system
Enzymes > 2. Transferases > 2.3  Acyltransferases > 2.3.2  Aminoacyltransferases > 2.3.2.23  E2 ubiquitin-conjugating enzyme
Enzymes > 2. Transferases > 2.3  Acyltransferases > 2.3.2  Aminoacyltransferases > 2.3.2.25  N-terminal E2 ubiquitin-conjugating enzyme
Ubiquitin system > Ubiquitin-conjugating enzymes (E2) > Ubiquitin-conjugating enzymes

Genes in model organisms
Homo sapiens (human): UBE2W
Mus musculus (house mouse): Ube2w
Drosophila melanogaster (fruit fly): CG7220
Caenorhabditis elegans (nematode): ubc-16
Arabidopsis thaliana (thale cress): ATUBC2-1, UBC16, UBC17, UBC18
Rattus norvegicus (rat): Ube2w, Ube2wl1
Danio rerio (zebrafish): ube2wa, ube2wb
Oryza sativa japonica (Japanese rice): 4333728, 4352894

Cross-references
COG: COG5078
GO: 0061631

References
David Y et al. The E2 ubiquitin-conjugating enzymes direct polyubiquitination to preferred lysines. J Biol Chem 285:8595-604 (2010) doi:10.1074/jbc.M109.089003
Zhang Y et al. UBE2W interacts with FANCL and regulates the monoubiquitination of Fanconi anemia protein FANCD2. Mol Cells 31:113-22 (2011) doi:10.1007/s10059-011-0015-9
